Relations of Homo sapiens PHKB in HumanCyc, through Pathway Commons
The pairs below are inferred automatically from reactions and complexes. Any citations are for those, not for the pair itself.

PHKB catalyses a step that follows the step catalysed by DNM1; DNM1L; DNM2; DNM3; LHPP; LSG1; MTG1; NAXD [PMID 21994945]; NOCT [PMID 31147539]; NTPCR [PMID 17291528]; PPA1; PPA2; PRUNE1.
PHKB catalyses a step that precedes the step catalysed by GDPGP1 [PMID 21507950]; PGM1 [PMID 2533352]; PGM2 [PMID 2533352]; PGM2L1; UGP2 [PMID 8631325].
PHKB controls consumption of hydrogenphosphate.
PHKB controls production of alpha-D-glucose 1-phosphate(2-).